RDN5-2 (SGD:S000006480)
Organism: Saccharomyces cerevisiae S288C
Type: Gene Ontology causal activity model

Annotated activities:
- RDN5-2 acts in cytoplasmic translation [PMID 16047201]
- RDN5-2 has structural constituent of ribosome [PMID 16047201]
Other statements:
- RDN5-2 (part of cytosolic large ribosomal subunit) [PMID 16047201]